# Corpus callosum, agenesis of, with mental retardation, ocular coloboma and micrognathia
KEGG disease H01035
Category: Congenital malformation

This syndrome is a condition with a unique pattern of malformations that includes coloboma (iris, optic nerve), high forehead, severe retrognathia, mental retardation, and agenesis of the corpus callosum. This syndrome is caused by mutations in 5-prime region of IGBP1 gene, a regulatory subunit of the major cellular phosphatase PP2A.

[Genes]
  IGBP1 (5-prime region) (immunoglobulin binding protein 1)

[Classification]
  Human diseases in ICD-11 classification > 20 Developmental anomalies > Multiple developmental anomalies or syndromes > LD20  Syndromes with central nervous system anomalies as a major feature

[Cross-references]
  ICD-11: LD20.Y
  MeSH: C564509
  OMIM: 300472

[References]
  Graham JM Jr et al. A new X-linked syndrome with agenesis of the corpus callosum, mental retardation, coloboma, micrognathia, and a mutation in the Alpha 4 gene at Xq13. Am J Med Genet A 123A:37-44 (2003) doi:10.1002/ajmg.a.20504
